Curated chemical-gene interactions, Comparative Toxicogenomics Database
Organism: Oncorhynchus mykiss

The compound results in increased activity of protein:
- GSR (PMID 12379427)
- NQO1 (PMID 15871734)

Compound: Vitamin K 3 (MeSH D024483)
